A biosynthetic gene cluster
Organism: Calcarisporium arbuscula (NCBI taxon 240499)
Biosynthetic class: PKS; NRPS, Type I
Locus: WBSA01000009.1, positions 1238903-1291223. Evidence linking the locus to the compound: Gene expression correlated with compound production
Annotation: completeness unknown, quality questionable, entry retired (Missing gene annotations).

Assembly line
Module Unk01 on A05163 (NRPS type1): adenylation selecting aspartic acid [Structure-based inference [PMID 34542281]]

References: PMID 34542281, doi:10.1021/acs.jafc.1c03639

This cluster makes MCA17-1 (MIBiG BGC0002269).

Compounds
MCA17-1: SMILES C/C=C/C=C/C=C/C(O)=C1\C(=O)N[C@@H](CC(=O)O)C1=O; database ids npatlas:NPA033279